MNXR147305: cellobiose dehydrogenase (acceptor)

Reaction: Reduced acceptor (MNXM1102419) + D-cellobiono-1,5-lactone (MNXM2353) = Cellobiose (MNXM726891) + Acceptor (MNXM8975)
Not balanced or not checked.
Compounds:
- Reduced acceptor (MNXM1102419; keggC:C00030)
- D-cellobiono-1,5-lactone (MNXM2353; chebi:17863), C12H20O11, charge 0, SMILES O=C1O[C@H](CO)[C@@H](O[C@@H]2O[C@H](CO)[C@@H](O)[C@H](O)[C@H]2O)[C@H](O)[C@H]1O
- Cellobiose (MNXM726891; keggG:G00289)
- Acceptor (MNXM8975; keggC:C00028)
EC numbers: 1.1.99.18 (cellobiose dehydrogenase (acceptor))

The same reaction in each source database:
- KEGG R06246: Cellobiose + Acceptor <=> G10590 + Reduced acceptor
